Heptachlor
Oreochromis mossambicus, Comparative Toxicogenomics Database, MeSH D006533

Heptachlor results in increased expression of mRNA:
- ESR1, ESR2, GHR1, IGF1 (PMID 19101654)

Heptachlor results in decreased expression of mRNA:
- GHR (PMID 19101654)

Heptachlor results in increased expression of protein:
- IGF1 (PMID 19101654)
